# MLXIP (MLX interacting protein)

Organism: Homo sapiens
Source: PhosphoSitePlus regulatory sites

Modified sites with a known effect (1):
- Y222 phosphorylation: IEIVIREyHKWRTYF | function: molecular association, regulation; intracellular localization | process: carcinogenesis, induced; cell growth, induced; apoptosis, inhibited; transcription, inhibited | protein binding: 14-3-3 beta (induced) | other binding: DNA (disrupted) | PMID 36398713

UniProt: Q9HAP2
